UDP-L-Ara4O (cpd14876) in ModelSEED biochemistry

formula C14H18N2O16P2, charge -2, mass 532.0; SMILES O=C1CO[C@H](OP(=O)([O-])OP(=O)([O-])OC[C@H]2O[C@@H](n3ccc(=O)[nH]c3=O)[C@H](O)[C@@H]2O)[C@H](O)[C@H]1O; InChIKey URJZIQLTPCJVMW-QNSCKLTRSA-L

Synonyms: UDP-4''-ketopentose; UDP-4-dehydro-alpha-D-xylose; UDP-4-keto-alpha-D-xylose; UDP-4-keto-pyranose; UDP-4-ketopentose; UDP-beta-L-threo-pentapyranos-4-ulose; UDP-beta-L-threo-pentopyranos-4-ulose; Uridine 5'-diphospho-beta-(L-threo-pentapyranosyl-4''-ulose)

KEGG C16155; MetaCyc 5-BETA-L-THREO-PENTAPYRANOSYL-4-ULOSE-; ChEBI 58710; BiGG udpLa4o

Formed in:
- NAD + UDPglucuronate <=> NADH + CO2 + UDP-L-Ara4O (rxn07473, EC 1.1.1.305)
Consumed in:
- L-Glutamate + UDP-L-Ara4O <=> 2-Oxoglutarate + UDP-L-Ara4N (rxn07474, EC 2.6.1.87, 2.6.1.92)